ModelSEED biochemistry: compounds

Vincamine (cpd06146): formula C21H26N2O3, charge 0, mass 354.0; SMILES CC[C@]12CCCN3CCc4c(n(c5ccccc45)[C@@](O)(C(=O)OC)C1)[C@@H]32; InChIKey RXPRRQLKFXBCSJ-GIVPXCGWSA-N; KEGG C09251
Voacamine (cpd06147): formula C43H53N4O5, charge 1, mass 706.0; SMILES C/C=C1/CN(C)[C@@H]2Cc3c([nH]c4ccccc34)[C@@H](c3cc4[nH]c5c(c4cc3OC)CC[NH+]3C[C@H]4C[C@H](CC)[C@H]3[C@@]5(C(=O)OC)C4)C[C@@H]1C2C(=O)OC; InChIKey VCMIRXRRQJNZJT-XRMSBCOFSA-O; synonyms Methyl-12-methoxy-13-(17-methoxy-17-oxovobasan-3alpha-yl)ibogamine-18-carboxylate; KEGG C09252
Vobasine (cpd06148): formula C21H24N2O3, charge 0, mass 352.0; SMILES C/C=C1/CN(C)[C@@H]2Cc3c([nH]c4ccccc34)C(=O)C[C@@H]1C2C(=O)OC; InChIKey TYPMTMPLTVSOBU-BGUKETDVSA-N; KEGG C09253
Vobtusine (cpd06149): formula C43H52N4O6, charge 2, mass 718.0; SMILES COC(=O)C1=C2Nc3ccccc3[C@@]23CC[NH+]2C[C@]4(C[C@@H]5C[C@]67CCO[C@H]6CC[NH+]6CC[C@@]8(c9ccc(OC)cc9N(C4)[C@@]58O)[C@@H]67)[C@@H]4OCC[C@]4(C1)[C@H]23; InChIKey HNAWUCZREFEKSY-AYMSGDPDSA-P; KEGG C09254
Vomicine (cpd06150): formula C22H25N2O4, charge 1, mass 381.0; SMILES C[NH+]1CC[C@]23C(=O)C[C@H]4C(=CCO[C@H]5CC(=O)N(c6c(O)cccc62)[C@H]3[C@H]54)C1; InChIKey ZMTYENXGROJCEA-LNKPQSDASA-O; KEGG C09255
Yohimbine (cpd06151): formula C21H27N2O3, charge 1, mass 354.0; SMILES COC(=O)[C@@H]1[C@H]2C[C@H]3c4[nH]c5ccccc5c4CC[NH+]3C[C@@H]2CC[C@@H]1O; InChIKey BLGXFZZNTVWLAY-SCYLSFHTSA-O; KEGG C09256; MetaCyc CPD-21567
Decuroside III (cpd06152): formula C26H34O14, charge 0, mass 570.0; SMILES CC(C)(O[C@@H]1O[C@H](CO)[C@@H](O[C@H]2O[C@H](CO)[C@@H](O)[C@H](O)[C@H]2O)[C@H](O)[C@H]1O)[C@H]1Cc2cc3ccc(=O)oc3cc2O1; InChIKey FBXYOMVTZDVTHK-LDVHROGYSA-N; KEGG C09257
Decursin (cpd06153): formula C19H20O5, charge 0, mass 328.0; SMILES CC(C)=CC(=O)O[C@H]1Cc2cc3ccc(=O)oc3cc2OC1(C)C; InChIKey CUKSFECWKQBVED-INIZCTEOSA-N; KEGG C09258
Decursinol (cpd06154): formula C14H14O4, charge 0, mass 246.0; SMILES CC1(C)Oc2cc3oc(=O)ccc3cc2C[C@@H]1O; InChIKey BGXFQDFSVDZUIW-LBPRGKRZSA-N; KEGG C09259
Dihydrosamidin (cpd06155): formula C21H24O7, charge 0, mass 388.0; SMILES CC(=O)O[C@@H]1c2c(ccc3ccc(=O)oc23)OC(C)(C)[C@@H]1OC(=O)CC(C)C; InChIKey ALKTVPFKDYZFGA-WOJBJXKFSA-N; KEGG C09260
Disenecionyl cis-khellactone (cpd06156): formula C24H26O7, charge 0, mass 426.0; SMILES CC(C)=CC(=O)O[C@@H]1c2c(ccc3ccc(=O)oc23)OC(C)(C)[C@@H]1OC(=O)C=C(C)C; InChIKey UHWIZIJICYWABA-DHIUTWEWSA-N; KEGG C09261
(3'R,4'R)-3'-Epoxyangeloyloxy-4'-acetoxy-3',4'-dihydroseselin (cpd06157): formula C21H22O8, charge 0, mass 402.0; SMILES CC(=O)O[C@@H]1c2c(ccc3ccc(=O)oc23)OC(C)(C)[C@@H]1OC(=O)C1(C)OC1C; InChIKey JATBXVRRSYYPIL-SKGLXBPESA-N; KEGG C09262
Fraxin (cpd06161): formula C16H18O10, charge 0, mass 370.0; SMILES COc1cc2ccc(=O)oc2c(O[C@@H]2O[C@H](CO)[C@@H](O)[C@@H](O)[C@H]2O)c1O; InChIKey CRSFLLTWRCYNNX-YJDQBUFVSA-N; KEGG C09266
Heliettin (cpd06162): formula C19H22O4, charge 0, mass 314.0; SMILES C=CC(C)(C)c1cc2cc3c(cc2oc1=O)OC(C(C)(C)O)C3; InChIKey JCDLLLXYAICSQV-UHFFFAOYSA-N; KEGG C09267
Imperatorin (cpd06164): formula C16H14O4, charge 0, mass 270.0; SMILES CC(C)=CCOc1c2occc2cc2ccc(=O)oc12; InChIKey OLOOJGVNMBJLLR-UHFFFAOYSA-N; synonyms 8-isoamylenoxypsoralen; 9-[(3-methyl-2-butenyl)oxy]-7H-furo[3,2-g]-1-benzopyran-7-one; KEGG C09269; MetaCyc CPD-20603
Isosamidin (cpd06165): formula C21H22O7, charge 0, mass 386.0; SMILES CC(=O)O[C@@H]1[C@H](OC(=O)C=C(C)C)c2c(ccc3ccc(=O)oc23)OC1(C)C; InChIKey VPDWBGHNQKUFNN-WOJBJXKFSA-N; KEGG C09270
Leptodactylone (cpd06166): formula C11H10O5, charge 0, mass 222.0; SMILES COc1cc(OC)c2ccc(=O)oc2c1O; InChIKey TUFLVKBJDSZLAW-UHFFFAOYSA-N; KEGG C09271
Libanorin (cpd06167): formula C19H20O5, charge 0, mass 328.0; SMILES CC(C)=CC(=O)OC(C)(C)[C@@H]1Cc2c(ccc3ccc(=O)oc23)O1; InChIKey YCXXSERNLQPDHF-HNNXBMFYSA-N; KEGG C09272
Luvangetin (cpd06168): formula C15H14O4, charge 0, mass 258.0; SMILES COc1c2c(cc3ccc(=O)oc13)C=CC(C)(C)O2; InChIKey XYPWCJWXFYYGPA-UHFFFAOYSA-N; synonyms 10-Methoxy-8,8-dimethyl-2H,8H-benzo[1,2-b:5,4-b']dipyran-2-one; KEGG C09273
Tabernanthine (cpd06169): formula C20H27N2O, charge 1, mass 311.0; SMILES CC[C@H]1C[C@H]2C[C@H]3c4[nH]c5cc(OC)ccc5c4CC[NH+](C2)[C@@H]13; InChIKey UCIDWKVIQZIKEK-NXWOVTFFSA-O; KEGG C09274
Mammeisin (cpd06170): formula C25H26O5, charge 0, mass 406.0; SMILES CC(C)=CCc1c(O)c(C(=O)CC(C)C)c(O)c2c(-c3ccccc3)cc(=O)oc12; InChIKey JIFOADIANOIMSK-UHFFFAOYSA-N; KEGG C09275
Micromelin (cpd06172): formula C15H12O6, charge 0, mass 288.0; SMILES COc1cc2oc(=O)ccc2cc1[C@@H]1OC(=O)[C@@]2(C)O[C@@H]12; InChIKey VIORQNDMAWQQCV-YDHLFZDLSA-N; KEGG C09277
Nodakenetin (cpd06173): formula C14H14O4, charge 0, mass 246.0; SMILES CC(C)(O)[C@H]1Cc2cc3ccc(=O)oc3cc2O1; InChIKey FWYSBEAFFPBAQU-GFCCVEGCSA-N; synonyms (-)-Marmesin; KEGG C09278
Nodakenin (cpd06174): formula C20H24O9, charge 0, mass 408.0; SMILES CC(C)(O[C@@H]1O[C@H](CO)[C@@H](O)[C@H](O)[C@H]1O)[C@H]1Cc2cc3ccc(=O)oc3cc2O1; InChIKey HXCGUCZXPFBNRD-DNLMCPORSA-N; KEGG C09279
Osthol (cpd06175): formula C15H16O3, charge 0, mass 244.0; SMILES COc1ccc2ccc(=O)oc2c1CC=C(C)C; InChIKey MBRLOUHOWLUMFF-UHFFFAOYSA-N; KEGG C09280
Ostruthin (cpd06176): formula C19H22O3, charge 0, mass 298.0; SMILES CC(C)=CCC/C(C)=C/Cc1cc2ccc(=O)oc2cc1O; InChIKey INBMTJJPUABOQJ-VGOFMYFVSA-N; KEGG C09281
Oxypeucedanin (cpd06177): formula C16H14O5, charge 0, mass 286.0; SMILES CC1(C)O[C@H]1COc1c2ccoc2cc2oc(=O)ccc12; InChIKey QTAGQHZOLRFCBU-ZDUSSCGKSA-N; KEGG C09282
Peucedanin (cpd06178): formula C15H14O4, charge 0, mass 258.0; SMILES COc1c(C(C)C)oc2cc3oc(=O)ccc3cc12; InChIKey YQBNJPACAUPNLV-UHFFFAOYSA-N; KEGG C09283
Peucenidin (cpd06179): formula C21H22O7, charge 0, mass 386.0; SMILES CC(=O)O[C@@H]1c2c(ccc3ccc(=O)oc23)O[C@@H]1C(C)(C)OC(=O)C=C(C)C; InChIKey YTLKDGZSNPIHNO-UXHICEINSA-N; KEGG C09284
Absinthin (cpd06181): formula C30H40O6, charge 0, mass 496.0; SMILES CC1=C[C@@H]2[C@H]3[C@H](C(C)=C4[C@H]5OC(=O)[C@@H](C)[C@@H]5CC[C@](C)(O)[C@@H]43)[C@@]13[C@@H]2[C@@](C)(O)CC[C@H]1[C@H](C)C(=O)O[C@@H]13; InChIKey PZHWYURJZAPXAN-ILOFNVQHSA-N; KEGG C09286
Achillin (cpd06182): formula C15H18O3, charge 0, mass 246.0; SMILES CC1=CC(=O)C2=C(C)CC[C@@H]3[C@H](OC(=O)[C@@H]3C)[C@@H]12; InChIKey BJPSSVHNEGMBDQ-OAACRXHESA-N; KEGG C09287
Acroptilin (cpd06183): formula C19H23ClO7, charge 0, mass 398.0; SMILES C=C1C(=O)O[C@H]2[C@H]1[C@@H](OC(=O)C(C)(O)CCl)CC(=C)[C@@H]1C[C@H](O)[C@@]3(CO3)[C@H]21; InChIKey RFRUYYQMUJRBAN-LKUPFZQBSA-N; synonyms Chlorohyssopifolin C; KEGG C09288
Alantolactone (cpd06184): formula C15H20O2, charge 0, mass 232.0; SMILES C=C1C(=O)O[C@@H]2C[C@@]3(C)CCC[C@H](C)C3=C[C@H]12; InChIKey PXOYOCNNSUAQNS-AGNJHWRGSA-N; KEGG C09289
Alatolide (cpd06185): formula C19H26O6, charge 0, mass 350.0; SMILES C=C1C(=O)O[C@@H]2/C=C(\CO)CC/C=C(\CO)C[C@H](OC(=O)C(C)C)[C@@H]12; InChIKey IAKJNLGPQQXWAV-YINPGZOOSA-N; KEGG C09290
Amaralin (cpd06186): formula C15H20O4, charge 0, mass 264.0; SMILES C=C1C(=O)O[C@H]2C[C@@H](C)[C@@H]3[C@H]4O[C@H]4[C@H](O)[C@@]3(C)C[C@H]12; InChIKey XPNBRTWIMIGGMT-MIPSWGQUSA-N; KEGG C09291
Ambrosin (cpd06187): formula C15H18O3, charge 0, mass 246.0; SMILES C=C1C(=O)O[C@@H]2[C@H]1CC[C@H](C)[C@@H]1C=CC(=O)[C@@]21C; InChIKey IFXGCKRDLITNAU-JHSUYXJUSA-N; synonyms 10alphaH-Ambrosa-2,11(13)-dien-12-oic acid, 6beta-hydroxy-4-oxo-, gamma-lactone; 6beta-Hydroxy-4-oxo-10alphaH-ambrosa-2,11(13)-dien-12-oic acid gamma-lactone; KEGG C09292
Angustibalin (cpd06188): formula C17H20O5, charge 0, mass 304.0; SMILES C=C1C(=O)O[C@@H]2C[C@@H](C)[C@@H]3C=CC(=O)[C@@]3(C)[C@@H](OC(C)=O)[C@H]12; InChIKey DCNRYQODUSSOKC-HKHYKUHTSA-N; synonyms Helenalin 6-acetate; KEGG C09293
Anisatin (cpd06189): formula C15H20O8, charge 0, mass 328.0; SMILES C[C@@H]1C[C@@H](O)[C@@]2(O)[C@@]13C[C@H](OC(=O)[C@@H]3O)[C@](C)(O)[C@@]21COC1=O; InChIKey GEVWHIDSUOMVRI-UMRKJVLKSA-N; KEGG C09294
Arbusculin A (cpd06190): formula C15H22O3, charge 0, mass 250.0; SMILES C=C1C(=O)O[C@@H]2[C@@H]3[C@](C)(CCC[C@@]3(C)O)CC[C@@H]12; InChIKey BVRDNJZFYKHRJQ-CWFCOSEVSA-N; KEGG C09295
Archangelolide (cpd06191): formula C29H40O10, charge 0, mass 548.0; SMILES C/C=C(/C)C(=O)O[C@@H]1C=C(C)[C@H]2[C@@H]3OC(=O)[C@@](C)(OC(C)=O)[C@@H]3[C@@H](OC(=O)C(C)CC)C[C@](C)(OC(C)=O)[C@H]21; InChIKey VIFTUZUHQDHAIL-RDSILWCTSA-N; KEGG C09296
Arctiopicrin (cpd06192): formula C19H26O6, charge 0, mass 350.0; SMILES C=C1C(=O)O[C@@H]2/C=C(\CO)CC/C=C(\C)C[C@H](OC(=O)C(C)CO)[C@@H]12; InChIKey VOOFFTMORIBISQ-UMRVURNHSA-N; KEGG C09297
Arctolide (cpd06193): formula C17H20O6, charge 0, mass 320.0; SMILES C=C1C(=O)O[C@H]2C[C@@]3(CO3)[C@@H]3C[C@H](OC(C)=O)C(=C)[C@]3(O)C[C@H]12; InChIKey XRCCPOSHMKZPFI-IHFPKREYSA-N; KEGG C09298
Arnicolide A (cpd06194): formula C17H22O5, charge 0, mass 306.0; SMILES CC(=O)O[C@H]1[C@@H]2[C@H](C)C(=O)O[C@@H]2C[C@@H](C)[C@@H]2C=CC(=O)[C@]21C; InChIKey NEIIKBWBBCJSQU-HESYKRBGSA-N; synonyms Dihydrohelenalin acatate; KEGG C09299
Aromaticin (cpd06195): formula C15H18O3, charge 0, mass 246.0; SMILES C=C1C(=O)O[C@H]2C[C@@H](C)[C@@H]3C=CC(=O)[C@@]3(C)C[C@H]12; InChIKey OSSDUQKWVVZIGP-SCGWIAOYSA-N; KEGG C09300
Artabsin (cpd06196): formula C15H20O3, charge 0, mass 248.0; SMILES CC1=C2C(=CC1)[C@@](C)(O)CC[C@H]1[C@H](C)C(=O)O[C@H]21; InChIKey BXBCLQRTBGRRDB-MJVIGCOGSA-N; KEGG C09301
Artecanin (cpd06197): formula C15H18O5, charge 0, mass 278.0; SMILES C=C1C(=O)O[C@H]2[C@H]1CC[C@@](C)(O)[C@@]13O[C@@H]1[C@@H]1O[C@]1(C)[C@H]23; InChIKey KXLUWEYBZBGJRZ-SSISGLGMSA-N; synonyms Chrysartemin B; KEGG C09302
Arteglasin A (cpd06198): formula C17H20O5, charge 0, mass 304.0; SMILES C=C1C(=O)O[C@H]2[C@H]1[C@@H](OC(C)=O)CC(C)=C1C[C@H]3O[C@@]3(C)[C@@H]12; InChIKey IJNUSISHBLGZMG-JMZZHWKLSA-N; KEGG C09303
Artemisiifolin (cpd06199): formula C15H20O4, charge 0, mass 264.0; SMILES C=C1C(=O)O[C@H]2C/C(C)=C/CC/C(CO)=C/[C@@H](O)[C@H]12; InChIKey WMFCEEAYDCXJCA-MRPJSKIDSA-N; KEGG C09304
Pteryxin (cpd06202): formula C21H22O7, charge 0, mass 386.0; SMILES C/C=C(/C)C(=O)O[C@@H]1c2c(ccc3ccc(=O)oc23)OC(C)(C)[C@@H]1OC(C)=O; InChIKey LYUZYPKZQDYMEE-YRCPKEQFSA-N; KEGG C09307
Rutamarin (cpd06203): formula C21H24O5, charge 0, mass 356.0; SMILES C=CC(C)(C)c1cc2cc3c(cc2oc1=O)O[C@H](C(C)(C)OC(C)=O)C3; InChIKey AWMHMGFGCLBSAY-SFHVURJKSA-N; KEGG C09308
Rutarin (cpd06204): formula C20H24O10, charge 0, mass 424.0; SMILES CC(C)(O)[C@@H]1Cc2cc3ccc(=O)oc3c(O[C@@H]3O[C@H](CO)[C@@H](O)[C@H](O)[C@H]3O)c2O1; InChIKey JWWFVRMFYKPZNE-VVIWCBLHSA-N; KEGG C09309
Samidin (cpd06205): formula C21H22O7, charge 0, mass 386.0; SMILES CC(=O)O[C@@H]1c2c(ccc3ccc(=O)oc23)OC(C)(C)[C@@H]1OC(=O)C=C(C)C; InChIKey FNVCLGWRMXTDSM-WOJBJXKFSA-N; KEGG C09310
Seselin (cpd06207): formula C14H12O3, charge 0, mass 228.0; SMILES CC1(C)C=Cc2c(ccc3ccc(=O)oc23)O1; InChIKey QUVCQYQEIOLHFZ-UHFFFAOYSA-N; KEGG C09312
5,6,7-Trimethoxycoumarin (cpd06208): formula C12H12O5, charge 0, mass 236.0; SMILES COc1cc2oc(=O)ccc2c(OC)c1OC; InChIKey FOBNRKTURPWTQX-UHFFFAOYSA-N; KEGG C09313
Trioxsalen (cpd06209): formula C14H12O3, charge 0, mass 228.0; SMILES Cc1cc2cc3c(C)cc(=O)oc3c(C)c2o1; InChIKey FMHHVULEAZTJMA-UHFFFAOYSA-N; synonyms 4,8,5'-Trimethylpsoralen; Trioxysalen; KEGG C09314
Visnadin (cpd06211): formula C21H24O7, charge 0, mass 388.0; SMILES CC[C@@H](C)C(=O)O[C@@H]1[C@H](OC(C)=O)c2c(ccc3ccc(=O)oc23)OC1(C)C; InChIKey GVBNSPFBYXGREE-CXWAGAITSA-N; synonyms Visnadine; KEGG C09316
Xanthyletin (cpd06212): formula C14H12O3, charge 0, mass 228.0; SMILES CC1(C)C=Cc2cc3ccc(=O)oc3cc2O1; InChIKey QOTBQNVNUBKJMS-UHFFFAOYSA-N; KEGG C09317
Abyssinone I (cpd06213): formula C20H18O4, charge 0, mass 322.0; SMILES CC1(C)C=Cc2cc([C@@H]3CC(=O)c4ccc(O)cc4O3)ccc2O1; InChIKey MITHUEHYZARDCT-SFHVURJKSA-N; KEGG C09318
Abyssinone V (cpd06214): formula C25H28O5, charge 0, mass 408.0; SMILES CC(C)=CCc1cc([C@@H]2CC(=O)c3c(O)cc(O)cc3O2)cc(CC=C(C)C)c1O; InChIKey LQHKFMYWTKORCE-QFIPXVFZSA-N; KEGG C09319
Actinodaphine (cpd06217): formula C18H18NO4, charge 1, mass 311.0; SMILES COc1cc2c(cc1O)C[C@@H]1[NH2+]CCc3cc4c(c-2c31)OCO4; InChIKey VYJUHRAQPIBWNV-LBPRGKRZSA-O; synonyms Actinodaphnine; KEGG C09322